A mathematical model (Bos taurus)

Compartments: compartment (size 1)

Species
- ATP: initial 16.3; CHEBI:15422; KEGG C00002
- AMP: initial 0; CHEBI:16027; KEGG C00020
- ADP: initial 0; CHEBI:16761; KEGG C00008
- Pyr: initial 0; InterPro IPR001697; UniProt O62619 Pyk
- NADH: initial 256; CHEBI:16908; KEGG C00004
- Lac: initial 0; fixed; UniProt Q2KJG0; InterPro IPR011304

Reactions
1. v1: ATP <=> AMP
   rate = Vmapp1 * ATP / (Kmapp1 + ATP)
   KEGG R00086
2. v2: ATP + AMP <=> 2 ADP
   rate = Vm2 * ATP * AMP / (K + Km2ATP * AMP + Km2AMP * ATP + ATP * AMP)
   KEGG R00127
3. v3: ADP <=> ATP + Pyr
   rate = Vmapp3 * ADP / (Kmapp3 + ADP)
   KEGG R00200
4. v4: Pyr + NADH <=> Lac
   rate = k4 * Pyr
   KEGG R00703

Parameters
Vmapp1 = 2.3; Kmapp1 = 700; Vm2 = 170; Km2ATP = 25; Km2AMP = 110; K = 71000; Vmapp3 = 65; Kmapp3 = 260; k4 = 5

This is Valero2006_Adenine_TernaryCycle (BioModels BIOMD0000000231).

Organism: Bos taurus
Publication: PMID 16884499
Annotated as: Reactome REACT_2124, GO:0046085

This a model from the article:
A kinetic study of a ternary cycle between adenine nucleotides.
Valero E, Varón R, García-Carmona F FEBS J. [2006 Aug;273(15):3598-613 16884499 ,
Abstract:
In the present paper, a kinetic study is made of the behavior of a moiety-conserved ternary cycle between the adenine nucleotides. The system contains the enzymes S-acetyl coenzyme A synthetase, adenylate kinase and pyruvate kinase, and converts ATP into AMP, then into ADP and finally back to ATP. L-Lactate dehydrogenase is added to the system to enable continuous monitoring of the progress of the reaction. The cycle cannot work when the only recycling substrate in the reaction medium is AMP. A mathematical model is proposed whose kinetic behavior has been analyzed both numerically by integration of the nonlinear differential equations describing the kinetics of the reactions involved, and analytically under steady-state conditions, with good agreement with the experimental results being obtained. The data obtained showed that there is a threshold value of the S-acetyl coenzyme A synthetase/adenylate kinase ratio, above which the cycle stops because all the recycling substrate has been accumulated as AMP, never reaching the steady state. In addition, the concept of adenylate energy charge has been applied to the system, obtaining the enabled values of the rate constants for a fixed adenylate energy charge value and vice versa.